A biochemical reaction

Equation:
Juvenile hormone III + H2O <=> Juvenile hormone III acid + Methanol

Compounds:
  H2O (C00001, H2O)
  Methanol (C00132, CH4O)
  Juvenile hormone III (C09694, C16H26O3)
  Juvenile hormone III acid (C16504, C15H24O3)

Substrate-product pairs:
  Juvenile hormone III / Juvenile hormone III acid (RC00460)
  Methanol / Juvenile hormone III (RC00461)

Pathways:
  Insect hormone biosynthesis (map00981)

Name of this reaction: juvenile hormone III acylhydrolase
KEGG reaction R08149

Enzymes:
  juvenile-hormone esterase (EC 3.1.1.59)

Orthologs:
  juvenile-hormone esterase (JHE, K01063)

Cross-references:
  RHEA: 46915 46919
